Organism: Pirellula sp. 1
Source: RegPrecise 3
Regulator type: Transcription factor
Regulation mode: repressor
Size: 2 genes in 2 operons
Method: comparative genomics reconstruction; positions are relative to the first gene's start codon

Regulated operons:
Operon dnaX
  Site: CTCAAACTGAGTTCGGG at -149 (score 5.4)
  dnaX (RB6494): DNA polymerase III subunits gamma and tau (EC 2.7.7.7)
Operon recA
  Site: GCCGAACTCACTTCGGT at -178 (score 4.4)
  recA (RB11863): Recombinase A

Regulon: LexA regulon
Biological process: SOS response
Effector: DNA damage
Regulator family: LexA
Regulator locus tag: RB7437
Regulog: LexA - Planctomycetes
